# 3-oxopropanoate hydro-lyase
KEGG reaction R01611

## Equation
3-Oxopropanoate <=> Propynoate + H2O

## Compounds
  H2O (C00001, H2O)
  3-Oxopropanoate (C00222, C3H4O3)
  Propynoate (C00804, C3H2O2)

## Substrate-product pairs
  3-Oxopropanoate / Propynoate (RC00565)

## Pathways
  beta-Alanine metabolism (map00410)
  Propanoate metabolism (map00640)
  Metabolic pathways (map01100)

## Enzymes
  acetylenecarboxylate hydratase (EC 4.2.1.27)

## Cross-references
  RHEA: 17960
